# Butoconazole (INN)
KEGG drug D07598
Also called: Gynofort (TN)

## Properties
  Formula: C19H17Cl3N2S
  Exact mass: 410.0178
  Mol weight: 411.77

## Efficacy
  Antifungal, Ergosterol biosynthesis inhibitor

## Targets
  sterol 14alpha-demethylase

## Pathways of the targets
  Steroid biosynthesis (ko00100)

## Class
  Antifungal
  DG01883  Imidazole antifungal

## Classification
  Anatomical Therapeutic Chemical (ATC) classification > G GENITO URINARY SYSTEM AND SEX HORMONES > G01 GYNECOLOGICAL ANTIINFECTIVES AND ANTISEPTICS > G01A ANTIINFECTIVES AND ANTISEPTICS, EXCL. COMBINATIONS WITH CORTICOSTEROIDS > G01AF Imidazole derivatives > G01AF15 Butoconazole
  Drug groups > Antifungal > DG01883  Imidazole antifungal > DG00444  Butoconazole
  Antimicrobials > Antifungals > Ergosterol biosynthesis inhibitor > Imidazole

## Comment
  Imidazole derivative
  Same as: C08065
  ATC code: G01AF15
  Chemical structure group: DG00444
  Product (DG00444): D00880<US>

## Cross-references
  CAS: 64872-76-0
  PubChem: 51091909
  ChEBI: 3240
  LigandBox: D07598
  J-GLOBAL: J375.040J
